Recent Advances in Pepper Fruit Glossiness
Recent Advances in Pepper Fruit Glossiness. Zongjun Li, et al. Genes (Basel). 2025 Nov;16(11). PMC12652994, F6

Cutin and wax biosynthetic pathways [34]

Automatic matches of the figure's words to Homo sapiens gene names (unchecked): CER1
